7,12-Dimethylbenz[a]anthracene + Oxygen + NADPH + H+ <=> 7-Hydroxymethyl-12-methylbenz[a]anthracene + H2O + NADP+
KEGG reaction R09441

Equation:
7,12-Dimethylbenz[a]anthracene + Oxygen + NADPH + H+ <=> 7-Hydroxymethyl-12-methylbenz[a]anthracene + H2O + NADP+

Compounds:
* H2O (C00001, H2O)
* NADPH (C00005, C21H30N7O17P3)
* NADP+ (C00006, C21H29N7O17P3)
* Oxygen (C00007, O2)
* H+ (C00080, H)
* 7,12-Dimethylbenz[a]anthracene (C19488, C20H16)
* 7-Hydroxymethyl-12-methylbenz[a]anthracene (C19561, C20H16O)

Substrate-product pairs:
* NADPH / NADP+ (RC00001)
* 7,12-Dimethylbenz[a]anthracene / 7-Hydroxymethyl-12-methylbenz[a]anthracene (RC00269)

Pathways:
* Metabolism of xenobiotics by cytochrome P450 (map00980)

Enzymes:
* (EC 1.14.14.-)

Orthologs:
* cytochrome P450 family 2 subfamily B6 (CYP2B6, K17709): human CYP2B6

Comment:
* CYP2B
